Automatic matches of the figure's words to Homo sapiens gene names (unchecked): ROCK1, RHOA, RHO, 108348016

Caption: Schematic diagram of the mechanism of Rho/Rock signaling pathway. Rho gradually activates the downstream ROCK after activation of inflammatory factor. ROCKK1 inhibits the dephosphorylation of pMLC-2, and ROCK2 inhibits the activity of IκB, an inhibitor of NF-κB proteins, which leads to the entry of more NF-κB-active dimers into the nucleus, promoting the release of inflammatory factors, and aggravating the damage of intestinal barrier as well as contributing to intestinal sepsis through the two pathways. damage as well as contributing to the development of intestinal sepsis. Created with BioRender.com
Paper: Intestinal injury signaling pathway in sepsis. Lin Liu, et al. Front Immunol. 2025;16(NA). PMC12245687, F4
Pathway figure: Mechanism of Rho/Rock signaling pathway
